CENPL: pathway-derived functional interactions
Reactome functional interaction network. Organism: Homo sapiens.

CENPL is acted on by [catalysis, same complex, shared input] PLK1.
CENPL is acted on by [catalysis] CCNB1, CCNB2, CDK1, ESPL1.
CENPL is functionally linked, without direction, to [same complex, same reaction, shared input] CDC42, DIAPH2.
CENPL is functionally linked, without direction, to [same complex, shared input] AHCTF1, AURKB, B9D2, BIRC5, BUB1, BUB1B, BUB3, CDC20, CDCA5, CDCA8, CENPA, CENPC, CENPE, CENPF, CENPH, CENPI, CENPK, CENPM, CENPN, CENPO, CENPP, CENPQ, CENPS, CENPT, CENPU, CKAP5, CLASP1, CLASP2, CLIP1, DSN1, DYNC1H1, DYNC1I1, DYNC1I2, DYNC1LI1, DYNC1LI2, DYNLL1, DYNLL2, EML4, ERCC6L, H4C1, HJURP, INCENP, ITGB3BP, KIF18A, KIF2A, KIF2B, KIF2C, KNL1, KNTC1, MAD1L1, MAD2L1, MAPRE1, MIS12, MIS18A, MIS18BP1, NDC80, NDE1, NDEL1, NPM1, NSL1, NUDC, NUF2, NUP107, NUP133, NUP160, NUP37, NUP43, NUP85, NUP98, OIP5, PAFAH1B1, PDS5A, PDS5B, PMF1, PPP1CC, RAD21, RANBP2, RANGAP1, RBBP4, RBBP7, RCC2, RPS27, RSF1, RUVBL1, SEC13, SEH1L, SGO1, SGO2, SKA1, SKA2, SMARCA5, SMC1A, SMC3, SPC24, SPC25, SPDL1, STAG1, STAG2, TAOK1, WAPL, XPO1, ZW10, ZWILCH, ZWINT.
CENPL is functionally linked, without direction, to [same complex] CENPW, CENPX.